Alectinib hydrochloride (JAN)
KEGG drug D10450
Also called: Alecensa (TN)

Properties
Formula: C30H34N4O2. HCl
Exact mass: 518.2449
Mol weight: 519.07

Efficacy
Antineoplastic, Anaplastic lymphoma kinase (ALK) inhibitor

Diseases
Non-small cell lung cancer (ALK positive)

Targets
EML4-ALK [HSA_VAR:238v1]

Pathways of the targets
Pathways in cancer (hsa05200)
Non-small cell lung cancer (hsa05223)

Networks
Non-small cell lung cancer (nt06266)

Metabolism
Enzyme: CYP3A4

Class
Antineoplastic
DG01918  Tyrosine kinase inhibitor
DG03136  ALK inhibitor
Metabolizing enzyme substrate
DG01633  CYP3A/CYP3A4 substrate
DG02913  CYP3A4 substrate

Classification
Anatomical Therapeutic Chemical (ATC) classification > L ANTINEOPLASTIC AND IMMUNOMODULATING AGENTS > L01 ANTINEOPLASTIC AGENTS > L01E PROTEIN KINASE INHIBITORS > L01ED Anaplastic lymphoma kinase (ALK) inhibitors > L01ED03 Alectinib
USP drug classification > Antineoplastics > Molecular Target Inhibitors > Multitargeted Kinase Inhibitors, ALK > Alectinib
Therapeutic category of drugs in Japan > 4  Agents affecting cellular function > 42  Antineoplastics > 429  Miscellaneous > 4291  Other Antitumors
Drug groups > Antineoplastic > DG01918  Tyrosine kinase inhibitor > DG03136  ALK inhibitor > DG01625  Alectinib
Drug groups > Metabolizing enzyme substrate > DG01633  CYP3A/CYP3A4 substrate > DG02913  CYP3A4 substrate > DG01625  Alectinib
Drug classes > Antineoplastic > DG03136  ALK inhibitor
Target-based classification of drugs > Protein kinases > Receptor tyrosine kinases (RTK) > ALK family > EML4-ALK [HSA_VAR:238v1]
New drug approvals in the USA [br08319.html] > New molecular entities and new therapeutic biological products
New drug approvals in Europe [br08329.html] > European public assessment reports (EPAR) authorised medicine
New drug approvals in Japan [br08318.html] > Drugs with new active ingredients
New drug approvals in the USA, Europe and Japan [br08328.html] > Approval dates by FDA, EMA and PMDA
Drug metabolizing enzymes and transporters [br08309.html] > Drug metabolizing enzymes
Pharmacogenomic biomarkers [br08341.html] > Somatic variations in targeted cancer therapies

Comment
Therapeutic category: 4291
ATC code: L01ED03
Chemical structure group: DG01625
Product (DG01625): D10450<JP/US>

Cross-references
PubChem: 172232543
ChEBI: 62268
